BCHE-KRT14 complex
Homo sapiens, CORUM

Butyrylcholinesterase (BChE), an enzyme existing mainly as a glycosylated soluble tetramer, plays an important role in the metabolism of many drugs. Binding studies revealed that BChE interacts with a number of proteins in the human serum. Pull-down studies showed that probably all detected keratin and the immune system proteins bind non-specifically, while proteins, i.e., ApoA-I, clusterin, vitronectin, and serum albumin, seem to bind more specifically to BChE protein.

Functions: cholinesterase activity
Drugs: Tacrine was withdrawn from the market in 2013 due to its hepatotoxicity (PMID: 31311169).
Cell line: human blood serum
Purification: coimmunoprecipitation; mass spectrometry studies of complexes; pull down; western blot
Reference: PMID 34639003

Subunits (2):
- BCHE (butyrylcholinesterase): Cholinesterase
- KRT14 (keratin 14): Keratin, type I cytoskeletal 14
